ETO1 (tetratricopeptide repeat (TPR)-containing protein)
Arabidopsis thaliana, UbiBrowser, known E3 ligase substrates

E3 family: Other

Substrates (1):
- ACS5 (ACC synthase 5): PMID 22199232
